Type: protein
Organism: Homo sapiens

Targets:
1. [this protein] down-regulates EGF (indirect). PMID 11171583
2. [this protein] up-regulates the quantity of phosphate(3-) (small molecule) by relocalization. PMID 11009570

Regulator: SLC34A2
Identifier: O95436
Protein name: Sodium-dependent phosphate transport protein 2B